Relations of Homo sapiens IKBKB in PhosphoSitePlus, through Pathway Commons

IKBKB changes the state of NFKB1 [PMID 7739562, 7878466, 8601309, 9135156, 9150141, 9252186 and 41 more]; NFKBIA [PMID 7479976, 7739562, 7796813, 7878466, 8550590, 8601309 and 151 more]; REL [PMID 9135156, 9315679, 9721103, 9914500, 10593898, 17072339]; RELA [PMID 7739562, 7878466, 8601309, 9135156, 9150141, 9252186 and 216 more].
IKBKB controls phosphorylation of ASB8 [PMID 31009856]; BBC3 [PMID 21364664, 21659604, 21997190, 23186163, 23312004, 23911959 and 3 more]; BCL10 [PMID 16818229, 17052756, 17371994, 19651622, 20166139, 20466000 and 20 more]; BCL3 [PMID 21712546, 28689659]; CDKN2A [PMID 12529334, 20152798, 21270107]; COPS5 [PMID 31950832]; CYLD [PMID 15870263, 19276368, 19481526, 21712546, 22424773, 22496350 and 13 more]; DOK1 [PMID 15574499, 23749302, 27251275]; EDC4 [PMID 23186163, 23749302, 24719451, 27251275, 30467221]; FOS [PMID 19285436]; FOXO1 [PMID 10358075, 10358076, 11237865, 11311120, 11980723, 12228231 and 16 more]; FOXO3 [PMID 15084260, 23691078, 35966593]; HTT [PMID 19710014, 20064390, 21623356, 23297360, 24334607, 24505464 and 15 more]; IKBKG [PMID 12657630, 16497931, 17977820, 18583959, 18922932, 20932476 and 9 more]; IRF3 [PMID 9566918, 12429724, 12524442, 14703513, 16306043, 16699525 and 57 more]; IRF5 [PMID 18836453, 22412986, 25326418, 27251275]; IRS1 [PMID 11160134, 12351658, 12510059, 12555073, 14769130, 15001544 and 28 more]; MAVS [PMID 25636800, 31461653]; MTURN [PMID 28704656]; MYC [PMID 10551811, 11018017, 11243879, 18669648, 19276368, 21712546 and 14 more]; NFKB1 [PMID 7739562, 7878466, 9150141, 9660950, 10469655, 10521409 and 11 more]; NFKBIA [PMID 7479976, 7739562, 7796813, 7878466, 8550590, 8601309 and 144 more]; OPTN [PMID 21862579, 22617229, 23312004, 26365381, 27035970, 27251275]; PFKFB3 [PMID 27585591]; RAPGEF2 [PMID 24290981].
IKBKB controls phosphorylation of REL [PMID 17072339]; RELA [PMID 7739562, 7878466, 9150141, 9660950, 10521409, 11259436 and 192 more]; RELB [PMID 25267645]; RPS3 [PMID 21399639, 21712546, 21983960, 23312004, 25159151]; SNAP23 [PMID 12930825, 18692471, 21762455, 23613522, 24319447, 25083866 and 5 more]; STAT1 [PMID 9153303, 27251275, 32209697]; TMIGD2 [PMID 19690332, 27838321, 28920928, 31341021, 32978258]; TNFAIP3 [PMID 17709380, 21712546, 23312004, 23749302, 25850435, 26649818 and 3 more]; TNFRSF1A [PMID 21724995]; TP63 [PMID 18411264, 23589370, 33548094]; TP73 [PMID 21482671]; TSC1 [PMID 17693255, 18669648, 21712546, 23186163, 23312004, 23749302 and 3 more].
IKBKB has its phosphorylation controlled by LYN [PMID 12645577, 12707358, 20450893, 24386391, 26353931]; MAP3K1 [PMID 8638164, 9008162, 9346484, 9689078, 10022904, 10094049 and 69 more]; MAP3K14 [PMID 9346484, 10022904, 10195894, 10823818, 11325957, 11460167 and 46 more]; MAP3K7 [PMID 8638164, 9346484, 9744859, 10022904, 10094049, 10195894 and 74 more]; MAP4K3 [PMID 18957422, 24386391, 35966593]; PLK1 [PMID 18957422, 19202066, 24386391, 35966593]; PRKAA2 [PMID 9346484, 10022904, 10195894, 10823818, 11325957, 11460167 and 46 more]; PRKCA [PMID 9346484, 10022904, 10195894, 10823818, 11325957, 11460167 and 46 more]; PRKCE [PMID 9346484, 10022904, 10195894, 10823818, 11325957, 11460167 and 25 more]; PRKCZ [PMID 9346484, 10022904, 10195894, 10747026, 10823818, 11325957 and 48 more]; SGK1 [PMID 9346484, 10022904, 10195894, 10823818, 11325957, 11460167 and 43 more]; SRC [PMID 12645577, 12707358, 20450893, 24386391, 26353931]; VRK2 [PMID 9346484, 10022904, 10195894, 10823818, 11325957, 11460167 and 46 more].
IKBKB has its state changed by MAP3K14 [PMID 9346484, 10022904, 10195894, 10823818, 11325957, 11460167 and 46 more]; MAP3K7 [PMID 8638164, 9346484, 9430227, 9744859, 10022904, 10094049 and 86 more]; PRKCA [PMID 8614802, 9346484, 10022904, 10195894, 10433815, 10823818 and 58 more]; PRKCE [PMID 8614802, 9346484, 10022904, 10195894, 10433815, 10823818 and 37 more]; PRKCZ [PMID 8614802, 9346484, 10022904, 10195894, 10433815, 10747026 and 60 more].